Histidine metabolism in Escherichia coli CFT073
Subsystem of ic_1306, a genome-scale metabolic model of Escherichia coli CFT073. It holds 1 reaction.

reaction | equation | compartment | EC | gene rule | PMID
URCN: Urocanase | H2O + Urocanate => 4-Imidazolone-5-propanoate | cytosol | 4.2.1.49 | - | - Closed in the default model.